Relations of Homo sapiens AGA in Recon X, through Pathway Commons
These relations were computed from reaction records, so a cited paper may support only one of the underlying steps.

AGA catalyses a step that follows the step catalysed by FUCA1 [PMID 1703489, 1769200, 2401370, 2803312, 2983333, 8002961 and 1 more].